Pathway figure: Identification of Potential Pathway Mediation Targets in Toll-like Receptor Signaling
Paper: Identification of Potential Pathway Mediation Targets in Toll-like Receptor Signaling. Fan Li, et al. PLoS Comput Biol. 2009 Feb;5(2):e1000292. PMC2634968, F2
Text mining of the figure suggests these Homo sapiens genes: TLR2, IRF3, IRF7

Caption: There were a total of 49 ligands (see for complete list), 14 receptors, and 6 outputs. Because the ligands are already well characterized with respect to their receptor specificity, it is unnecessary to carry out the input–output analysis at the level of the external ligand. Rather, the inputs can simply be considered to be signals from the receptors—this reduces the number of inputs from forty-nine to a mere fourteen. NF-kappa-B, CRE/AP-1, and ROS production were all highly redundant targets as almost all of the receptor inputs activated these outputs. IRF3 and IRF7 were much less redundant and were only activated in the case of a small subset of receptor inputs.
